CMP-N-acetylneuraminate + Thomsen-Friedenreich antigen <=> CMP + Sialyl T antigen
KEGG reaction R05913

Equation
CMP-N-acetylneuraminate + Thomsen-Friedenreich antigen <=> CMP + Sialyl T antigen

Pathways
* Mucin type O-glycan biosynthesis (map00512)
* Metabolic pathways (map01100)

Enzymes
* 2.4.99.5 Transferred to (EC 2.4.3.4)

Orthologs
* beta-galactoside alpha-2,3-sialyltransferase (sialyltransferase 4A) (ST3GAL1, K00780): human ST3GAL1
* beta-galactoside alpha-2,3-sialyltransferase (sialyltransferase 4B) (ST3GAL2, K03368): human ST3GAL2

Comment
* Same as: R04590

Cross-references
* RHEA: 56207 56211
